Automatic matches of the figure's words to Mus musculus gene names (unchecked): Dio2, Pt, Pd

Caption: Light information received by the eyes is transmitted to the pineal gland via the suprachiasmatic nuclei (SCN). Pineal melatonin secretion pattern reflects the length of nights and suppresses pars tuberalis-derived TSH expression. Long days increase production of pars tuberalis-derived TSH, which acts on ependymal cells in the hypothalamus to induce type 2 iodothyronine deiodinase (DIO2) expression through the TSH receptor–Gsα–cAMP signaling pathway. DIO2-induced thyroid hormone activation, through the generation of T3 from T4, transmits the springtime signal,. Pars distalis-derived TSH stimulates the thyroid gland. Pars tuberalis-derived TSH has tissue-specific N-glycans and forms macro-TSH complexes with immunoglobulin (IgG) and albumin in the circulation. The macro-TSH complexes are unable to stimulate the thyroid gland, and this feature prevents functional crosstalk between the two TSHs, thus preventing the production of seasonal thyroid gland overactivity.
Paper: Interconnection between circadian clocks and thyroid function. Keisuke Ikegami, et al. Nat Rev Endocrinol. ;15(10):590-600. PMC7288350, F6
Pathway figure: Pars tuberalis-derived TSH regulates seasonal thyroid hormone function
